# NFATC4
Type: protein
Organism: Homo sapiens
Identifier: Q14934
Protein name: Nuclear factor of activated T-cells, cytoplasmic 4

Curated causal relations that act on it:
1. Calcineurin (complex: PPP3R1, PPP3CA) up-regulates NFATC4 by dephosphorylation.
  Evidence (PMID 21880741; Homo sapiens): Calcineurin directly dephosphorylates nfat resulting in the nuclear import of nfat.
2. PPP3CA (Protein phosphatase 3 catalytic subunit alpha) up-regulates NFATC4 by dephosphorylation.
  Evidence (PMID 21880741; Homo sapiens): Calcineurin directly dephosphorylates nfat resulting in the nuclear import of nfat.
3. CDK3 (Cyclin-dependent kinase 3) up-regulates the activity of NFATC4 by phosphorylation at Ser259 (APGPTPAsPRPASPC).
  Evidence (PMID 27893713; Homo sapiens): CDK3 enhances the transactivation and transcription activity of NFAT3. NFAT3 can be phosphorylated by CDK3 at Ser259, which is critical for its transactivation activity and cell transformation.
4. ERK1/2 (protein family: MAPK3, MAPK1) up-regulates NFATC4 by phosphorylation.
  Evidence (PMID 15657420; Homo sapiens; inferred from 70% family members): The formation of rsk-nfatc4-dna transcription complex is also apparent upon adipogenesis. Bound rsk phosphorylates ser(676) and potentiates nfatc4 dna binding by escalating nfat-dna association. Ser(676) is also targeted by the erk map kinase, which interacts with nfat at a distinct region than rsk. Thus, integration of the erk/rsk signaling pathway provides a mechanism to modulate nfatc4 transcription activity.
5. Gbeta (protein family: GNB5, GNB3, GNB1, GNB2, GNB4) up-regulates NFATC4 by phosphorylation.
  Evidence (PMID 15657420; Homo sapiens; inferred from 70% family members): The formation of rsk-nfatc4-dna transcription complex is also apparent upon adipogenesis. Bound rsk phosphorylates ser(676) and potentiates nfatc4 dna binding by escalating nfat-dna association. Ser(676) is also targeted by the erk map kinase, which interacts with nfat at a distinct region than rsk. Thus, integration of the erk/rsk signaling pathway provides a mechanism to modulate nfatc4 transcription activity.
6. MAPK1 (Mitogen-activated protein kinase 1) up-regulates NFATC4 by phosphorylation at Ser676 (SNGRRKRsPTQSFRF).
  Evidence (PMID 15657420; Homo sapiens): We demonstrate that p90 ribosomal s6 kinase (rsk) is recruited to the nfat-dna transcription complex upon activation.Bound Rsk phosphorylates ser(676) and potentiates nfatc4 dna binding. Ser(676) is also targeted by the erk map kinase.
7. MAPK3 (Mitogen-activated protein kinase 3) up-regulates NFATC4 by phosphorylation at Ser676 (SNGRRKRsPTQSFRF).
  Evidence (PMID 15657420; Homo sapiens): The formation of rsk-nfatc4-dna transcription complex is also apparent upon adipogenesis. Bound rsk phosphorylates ser(676) and potentiates nfatc4 dna binding by escalating nfat-dna association. Ser(676) is also targeted by the erk map kinase, which interacts with nfat at a distinct region than rsk. Thus, integration of the erk/rsk signaling pathway provides a mechanism to modulate nfatc4 transcription activity.
8. MAPK8 (Mitogen-activated protein kinase 8) up-regulates the activity of NFATC4 by phosphorylation at Ser213 (ASRFGLGsPLPSPRA), Ser217 (GLGSPLPsPRASPRP).
  Evidence (PMID 17875713; Homo sapiens): Here, we showed that the nuclear factor of activated T3 (NFAT3) is phosphorylated by JNK1 or JNK2 at Ser(213) and Ser(217), which are located in the conserved SP motif. Moreover, a 3xNFAT-luc reporter gene assay indicated that NFAT3 transcriptional activity was increased in a dose dependent manner by JNK1 or JNK2.
9. MAPK9 (Mitogen-activated protein kinase 9) up-regulates the activity of NFATC4 by phosphorylation at Ser213 (ASRFGLGsPLPSPRA), Ser217 (GLGSPLPsPRASPRP).
  Evidence (PMID 17875713; Homo sapiens): Here, we showed that the nuclear factor of activated T3 (NFAT3) is phosphorylated by JNK1 or JNK2 at Ser(213) and Ser(217), which are located in the conserved SP motif. Moreover, a 3xNFAT-luc reporter gene assay indicated that NFAT3 transcriptional activity was increased in a dose-dependent manner by JNK1 or JNK2.
10. RPS6KA3 (Ribosomal protein S6 kinase alpha-3) up-regulates NFATC4 by phosphorylation at Ser676 (SNGRRKRsPTQSFRF), Ser289 (PALSRRGsLGEEGSE), Ser281 (SGTPSSAsPALSRRG), Ser285 (SSASPALsRRGSLGE), Ser344 (QAVALPRsEEPASCN).
  Evidence (PMID 15657420; Homo sapiens): We demonstrate that p90 ribosomal s6 kinase (rsk) is recruited to the nfat-dna transcription complex upon activation.Bound Rsk phosphorylates ser(676) and potentiates nfatc4 dna binding. Ser(676) is also targeted by the erk map kinase.
  Evidence (PMID 17213202; Mus musculus): The results indicated that rsk2 phosphorylated two additional sites at ser289 (peptide 2) and ser344 (peptide 3)rsk2 induced nuclear localization of nfat3. Rsk2 phosphorylated nfat3 in vitro (km=3.559 microm), and activation of nfat3 by rsk2 enhanced the promoter activity of nfat3 downstream target genes in vivo.
  Evidence (PMID 17213202; Mus musculus): Serines 281 and 285 of the nfat3 protein might be target amino acids of rsk2 phosphorylationrsk2 induced nuclear localization of nfat3. Rsk2 phosphorylated nfat3 in vitro (km=3.559 microm), and activation of nfat3 by rsk2 enhanced the promoter activity of nfat3 downstream target genes in vivo.
11. MAPK14 (Mitogen-activated protein kinase 14) down-regulates the activity of NFATC4 by phosphorylation at Ser170 (GGAFFSPsPGSSSLS), Ser168 (QGGGAFFsPSPGSSS).
  Evidence (PMID 11997522; Cricetulus griseus, BHK cell): P38 MAP kinase phosphorylates Ser168 and Ser170 of NFATc4. Mutational replacement of Ser168,170 with Ala promotes NFATc4 nuclear localization and increases NFATc4-mediated transcription activity.
12. p38 (protein family: MAPK13, MAPK12, MAPK11, MAPK14) down-regulates NFATC4 by phosphorylation at Ser168 (QGGGAFFsPSPGSSS), Ser170 (GGAFFSPsPGSSSLS).
  Evidence (PMID 11997522; Homo sapiens): Phosphorylation of nfatc4 by p38 mitogen-activated protein kinasesthe p38 map kinase phosphorylates multiple residues, including ser(168) and ser(170), in the nfat homology domain of nfatc4. Replacement of ser(168,170) with ala promotes nuclear localization of nfatc4 and increases nfat-mediated transcription activity.